Reaction: 5,10-methenyl-tetrahydrosarcinapterin (MNXM12245) + H2O (WATER) = formyltetrahydrosarcinapterin (MNXM728417)
Not balanced or not checked.
Compounds:
- 5,10-methenyl-tetrahydrosarcinapterin (MNXM12245; metacycM:CPD-11), C36H47N7O19P, charge -3, SMILES CC1[C@H]2[C@H](C)NC3=C(C(=O)NC(N)=N3)[N+]2=CN1C1=CC=C(C[C@H](O)[C@H](O)[C@H](O)CO[C@H]2O[C@H](COP(=O)([O-])O[C@@H](CCC(=O)[O-])C(=O)N[C@@H](CCC(=O)[O-])C(=O)[O-])[C@@H](O)[C@H]2O)C=C1
- H2O (WATER; mnx:WATER), H2O, charge 0, SMILES [H]O[H]
- formyltetrahydrosarcinapterin (MNXM728417; seedM:cpd15878)

The same reaction in each source database:
- ModelSEED: H+ + formyltetrahydrosarcinapterin = H2O + methenyl-tetrahydrosarcinapterin

Names: Methenyl-H4SPt cyclohydrolase; MTSPC

Source identifiers: ModelSEED rxn10575
MetaNetX MNXR145731
